Curated chemical-gene interactions, Comparative Toxicogenomics Database
Organism: Homo sapiens

The compound results in increased expression of mRNA:
- CYP1B1, FGF9 (PMID 19358281)

The compound results in decreased activity of protein:
- CYP1A2 (PMID 15659567)

Interactions in context:
- [the compound co-treated with Dibenzofurans, Polychlorinated] results in increased expression of AHR mRNA (PMID 17850846)
- [the compound co-treated with Polychlorinated Biphenyls co-treated with Hydrocarbons, Chlorinated co-treated with Dibenzofurans, Polychlorinated] results in increased expression of AHR mRNA (PMID 16650473)
- [the compound co-treated with Polychlorinated Biphenyls co-treated with Hydrocarbons, Chlorinated co-treated with Dibenzofurans, Polychlorinated] results in increased expression of CYP11B2 mRNA (PMID 16650473)
- [the compound co-treated with Polychlorinated Biphenyls co-treated with Hydrocarbons, Chlorinated co-treated with Dibenzofurans, Polychlorinated] results in increased activity of CYP1A protein (PMID 16650473)
- CYP1A1 gene affects the susceptibility to the compound (PMID 16407087)
- [the compound co-treated with Dibenzofurans, Polychlorinated] results in increased expression of CYP1A2 mRNA (PMID 17850846)
- [the compound co-treated with Dibenzofurans, Polychlorinated] results in increased expression of CYP1B1 mRNA (PMID 17850846)
- [the compound co-treated with Polychlorinated Biphenyls co-treated with Hydrocarbons, Chlorinated co-treated with Dibenzofurans, Polychlorinated] results in decreased expression of CYP21A2 mRNA (PMID 16650473)
- [the compound co-treated with Polychlorinated Biphenyls co-treated with Hydrocarbons, Chlorinated co-treated with Dibenzofurans, Polychlorinated] results in decreased expression of HSD3B2 mRNA (PMID 16650473)
- [the compound co-treated with Dibenzofurans, Polychlorinated] results in increased expression of TP53 mRNA (PMID 17850846)

Effects on cell and tissue processes:
- the compound affects regulation of blood pressure, in Cardiovascular System (PMID 17624515)
- the compound results in decreased spermatogenesis, in Spermatozoa (PMID 27713107)
- the compound results in decreased sperm motility, in Spermatozoa (PMID 27713107)

Compound: Polychlorinated Dibenzodioxins (MeSH D000072317)
